Reduction of cytosolic ribonucleoside 5'-diphosphates to deoxyribonucleoside 5'-diphosphates (glutaredoxin)
Signed pathway graph from Reactome. Organism: Homo sapiens.

- dATP inhibits (-) H2O; dADP; dUDP; GLRX
- ribonucleotide reductase activates or gives rise to (+) H2O; dADP; dUDP; GLRX
- ADP activates or gives rise to (+) GLRX; H2O; dADP
- CDP activates or gives rise to (+) dCDP; GLRX; H2O
- GDP activates or gives rise to (+) dGDP; H2O; GLRX
- UDP activates or gives rise to (+) H2O; GLRX; dUDP
- ATP activates or gives rise to (+) H2O; dUDP
- TTP activates or gives rise to (+) GLRX
- GLRX activates or gives rise to (+) dCDP; dADP; dUDP; dGDP; H2O; GLRX
- dGTP activates or gives rise to (+) dADP

Genes (1): GLRX